A drug

[Properties]
- Component: Atractylodes lancea rhizome, Magnolia bark, Citrus unshiu peel, Polyporus sclerotium, Alisma rhizome, Atractylodes rhizome, Poria sclerotium, Cinnamon bark, Jujube, Ginger, Glycyrrhiza

[Efficacy]
- Analgesic, Antidiarrheal, Anti-emetic, Anti-inflammatory, Diuretic

Name of this drug: Ireito
KEGG drug D06916

[Classification]
- Therapeutic category of drugs in Japan > 5  Crude drugs and Chinese medicine formulations > 52  Traditional Chinese medicines > 520  Traditional Chinese medicines > 5200  Traditional Chinese medicines
- Classification of Japanese OTC drugs > Kampo preparations > 78 Kampo formulas (210 formulas)
- Risk category of Japanese OTC drugs > Second-class OTC drugs > TCM formulas > Ireito
- Traditional Chinese Medicine in Japan > Formulas > Formulas for stomach > Antidiarrheal and antiemetic formulas
- Traditional Chinese Medicine in Japan > Formulas > Formulas for dampness > Diuretic formulas

[Comment]
- Therapeutic category: 5200
- Product: D06916<JP>

[Cross-references]
- PubChem: 51091258
